Pathway figure: Targeted EGFR Nanotherapy in Non-Small Cell Lung Cancer
Paper: Targeted EGFR Nanotherapy in Non-Small Cell Lung Cancer. Andreea Crintea, et al. J Funct Biomater. 2023 Sep;14(9):466. PMC10532491, F2
Possible Homo sapiens genes, matched automatically to the figure's text: EGF, ERBB2, TGFA, EGFR, GRB2, HGF

Caption: EGF signaling pathway in the proliferation of NSCLC. Abbreviations: EGF, epidermal growth factor; TGFα, Transforming growth factor alpha; HGF, Hepatocyte growth factor; ERBB2, tyrosine-protein kinase erbB-2 receptor; EGFR, epidermal growth factor receptor; MET, proto-oncogene tyrosine-protein kinase Met; Grb2, growth factor receptor-bound protein 2; SOS, son of sevenless; Ras, GTPase HRas; Raf, A-Raf proto-oncogene serine/threonine-protein kinase; MEK, mitogen-activated protein kinase 1; ERK, mitogen-activated protein kinase 1/3; cyclidinD1, G1/S-specific cyclin-D1; KIF5B-RET, kinesin family member 5; EML4-ALK, anaplastic lymphoma kinase; K-ras, GTPase KRas.
